Compound: N-Acetoxyarylamine
KEGG compound C16684

## Reactions
- Acetyl-CoA + N-Hydroxyarylamine <=> CoA + N-Acetoxyarylamine (R08386, EC 2.3.1.118)

## Comment
- Generic compound in reaction hierarchy

## Cross-references
- PubChem: 51091007
- ChEBI: 21494
